Regulated entity: TIP-LINK complex
Type: complex
Organism: Homo sapiens
Identifier: SIGNOR-C291
Members: MYO7A, USH1G, PCDH15, CDH23, USH1C

Curated causal relations that act on it:
Sound_vibration (stimulus) up-regulates TIP-LINK complex (complex) (indirect).
  Evidence (PMID 23217710; Mus musculus, inner ear): Sound induced vibrations or motion lead to deflection of the stereociliary bundles, which directly control the activity of the mechanotransduction channels in stereocilia. It is thought that tip links, fine extracellular filaments that connect the tips of neighboring stereocilia, transmit tension force onto the transduction channels

CDH23 (Cadherin-23) is a component of TIP-LINK complex (complex).
  Evidence (PMID 23217710; Mus musculus, inner ear): The adaptor proteins harmonin and SANS, and the motor protein myosin 7a (Myo7a) bind in vitro to each other and to CDH23 (Adato et al., 2005; Bahloul et al., 2010; Boeda et al., 2002; Siemens et al., 2002) and co-localize at the upper insertion site of tip links (Grati and Kachar, 2011; Grillet et al., 2009b), suggesting that they form a protein complex important for transduction.

MYO7A (Unconventional myosin-VIIa) is a component of TIP-LINK complex (complex).
  Evidence (PMID 23217710; Mus musculus, inner ear): The adaptor proteins harmonin and SANS, and the motor protein myosin 7a (Myo7a) bind in vitro to each other and to CDH23 (Adato et al., 2005; Bahloul et al., 2010; Boeda et al., 2002; Siemens et al., 2002) and co-localize at the upper insertion site of tip links (Grati and Kachar, 2011; Grillet et al., 2009b), suggesting that they form a protein complex important for transduction.

PCDH15 (Protocadherin-15) is a component of TIP-LINK complex (complex).
  Evidence (PMID 23217710; Mus musculus, inner ear): The adaptor proteins harmonin and SANS, and the motor protein myosin 7a (Myo7a) bind in vitro to each other and to CDH23 (Adato et al., 2005; Bahloul et al., 2010; Boeda et al., 2002; Siemens et al., 2002) and co-localize at the upper insertion site of tip links (Grati and Kachar, 2011; Grillet et al., 2009b), suggesting that they form a protein complex important for transduction.

USH1C (Harmonin) is a component of TIP-LINK complex (complex).
  Evidence (PMID 23217710; Mus musculus, inner ear): The adaptor proteins harmonin and SANS, and the motor protein myosin 7a (Myo7a) bind in vitro to each other and to CDH23 (Adato et al., 2005; Bahloul et al., 2010; Boeda et al., 2002; Siemens et al., 2002) and co-localize at the upper insertion site of tip links (Grati and Kachar, 2011; Grillet et al., 2009b), suggesting that they form a protein complex important for transduction.

USH1G (pre-mRNA splicing regulator USH1G) is a component of TIP-LINK complex (complex).
  Evidence (PMID 23217710; Mus musculus, inner ear): The adaptor proteins harmonin and SANS, and the motor protein myosin 7a (Myo7a) bind in vitro to each other and to CDH23 (Adato et al., 2005; Bahloul et al., 2010; Boeda et al., 2002; Siemens et al., 2002) and co-localize at the upper insertion site of tip links (Grati and Kachar, 2011; Grillet et al., 2009b), suggesting that they form a protein complex important for transduction.